Category: Breast milk
Organism: Homo sapiens
Source: Vesiclepedia, tissue

Members (1968):
1. 2, A1BG, A2M, AACS, AAMDC, AARS1, ABCA5, ABCB6, ABCE1, ABCG2, ABHD14B, ABHD17C, ABHD5, ABI1, ACACB, ACAT2, ACE, ACE2, ACLY, ACO1, ACOT1, ACOT11, ACP1, ACP2, ACSL1, ACSL3, ACSL4, ACSL6, ACSS2, ACTB, ACTBL2, ACTC1, ACTN1, ACTN2, ACTN4, ACTR1B, ACTR2, ACTR3, ACY1, ACYP2, ADAM10, ADAM15, ADCY3, ADD1, ADGRE5, ADGRF1, ADGRG1, ADGRG6, ADH5, ADK
2. ADPRS, AEBP1, AFDN, AGPAT1, AGPS, AGR2, AGRN, AHCY, AHCYL1, AHNAK, AHNAK2, AIDA, AIF1L, AK1, AKAP17A, AKAP9, AKR1A1, AKR1B1, AKR1C1, AKR1C3, AKR1E2, AKR7A2, ALAD, ALB, ALDH1A1, ALDH1A3, ALDH1L1, ALDH1L2, ALDH3A1, ALDH7A1, ALDH9A1, ALDOA, ALDOC, ALKAL1, ALOX12B, ALPL, AMY1A, AMY1B, AMY1C, ANGPT4, ANGPTL4, ANKHD1, ANKIB1, ANKRD13A, ANKRD26, ANPEP, ANXA1, ANXA11, ANXA2, ANXA3
3. ANXA4, ANXA5, ANXA6, ANXA7, AP1B1, AP1G1, AP1M2, AP1S1, AP2A2, AP2S1, AP3B1, APCS, APEH, APMAP, APOA1, APOA2, APOA4, APOB, APOBR, APOC3, APOD, APOE, APOH, APOL1, APOM, APPL1, APPL2, APRT, ARCN1, ARF1, ARF3, ARF4, ARF5, ARF6, ARFGEF2, ARFIP1, ARG1, ARHGAP1, ARHGAP12, ARHGAP17, ARHGAP18, ARHGDIA, ARHGDIB, ARHGEF1, ARHGEF17, ARL1, ARL15, ARL3, ARL4A, ARL6IP5
4. ARL8A, ARL8B, ARPC1A, ARPC1B, ARPC2, ARPC3, ARPC4, ARPC5, ARPC5L, ARPIN, ARRB1, ARRDC1, ASAP2, ASL, ASPA, ASRGL1, ASXL1, ATG2A, ATIC, ATP13A4, ATP1A1, ATP1B3, ATP2A1, ATP2A2, ATP2B2, ATP2C1, ATP5F1A, ATP5F1B, ATP5F1D, ATP5PO, ATP6AP1, ATP6V0A1, ATP6V0C, ATP6V0D1, ATP6V1A, ATP6V1B2, ATP6V1E1, ATP6V1G1, ATP7A, ATP8B1, ATP9A, ATPAF2, ATRN, AZGP1, B2M, B4GALT1, B4GALT4, BAG5, BAG6, BAIAP2
5. BAIAP2L1, BASP1, BCAP31, BCR, BDH2, BECN1, BEGAIN, BID, BIN1, BIN3, BLMH, BLVRB, BMP1, BPI, BPIFA1, BPIFB1, BPIFB4, BPNT1, BROX, BSG, BSPRY, BST2, BTG3, BTN1A1, BTN2A1, BTN2A2, BTN3A1, BTN3A2, BTN3A3, C11orf52, C11orf54, C1QTNF1, C3, C4A, C4B, C4BPA, C6orf15, CA2, CA6, CAB39, CAB39L, CACNA2D1, CALB2, CALCOCO1, CALM1, CALM2, CALM3, CALML3, CALML5, CALR
6. CAMP, CAND1, CANT1, CANX, CAP1, CAPG, CAPN1, CAPN7, CAPNS1, CAPZA1, CAPZA2, CAPZB, CARD14, CARHSP1, CARMIL1, CASK, CASP14, CASP3, CAT, CBR1, CBR3, CC2D1A, CC2D1B, CCDC191, CCDC87, CCL28, CCN1, CCNY, CCNYL1, CCT2, CCT3, CCT4, CCT5, CCT6A, CCT7, CCT8, CD14, CD151, CD276, CD2AP, CD33, CD36, CD44, CD47, CD53, CD55, CD59, CD5L, CD63, CD81
7. CD82, CD86, CD9, CDC42, CDC42BPB, CDC42BPG, CDC5L, CDCP1, CDH1, CDK5RAP3, CDSN, CDV3, CEACAM1, CEACAM5, CEACAM8, CEL, CENPE, CES3, CES4A, CFL1, CFL2, CHADL, CHID1, CHMP1A, CHMP1B, CHMP2A, CHMP2B, CHMP3, CHMP4A, CHMP4B, CHMP4C, CHMP5, CHMP6, CHP1, CHPT1, CHRDL2, CIB1, CIDEA, CISD2, CKAP2, CKAP4, CKB, CLCA1, CLCA4, CLCC1, CLCF1, CLDN1, CLDN12, CLDN3, CLDN7
8. CLDN8, CLIC1, CLIC4, CLIC5, CLIC6, CLTA, CLTC, CLU, CMBL, CMPK1, CMTM6, CNDP2, CNN2, CNP, CNPY2, CNTFR, COASY, COBL, COBLL1, COCH, COG2, COMMD10, COMMD2, COMMD9, COMT, COPA, COPB2, COPE, COPS3, COPS4, COPS8, COPZ1, CORO1A, CORO1B, CORO1C, CP, CPA4, CPD, CPNE1, CPNE2, CPNE3, CPPED1, CPTP, CPZ, CRABP1, CRABP2, CRB3, CRIP2, CRK, CRNN
9. CRYAB, CRYL1, CRYZ, CSF2RA, CSN1S1, CSN2, CSN3, CSNK1A1, CSNK2A2, CSRP1, CST3, CST6, CSTA, CSTB, CSTF3, CTH, CTNNA1, CTNNB1, CTNND1, CTSD, CTSG, CTSS, CTTN, CUTA, CYB5A, CYB5B, CYB5R2, CYBRD1, CYFIP1, CYRIA, CYRIB, CYSTM1, CZIB, DAB2, DAD1, DARS1, DBI, DBNL, DCD, DCTD, DCTN1, DCTN3, DCXR, DDAH1, DDAH2, DDB1, DDOST, DDRGK1, DDT, DDX1
10. DDX3X, DEFA1B, DENND3, DENR, DESI1, DGCR2, DHCR7, DHRS1, DHRS7, DHX9, DIP2A, DIP2B, DIP2C, DLG1, DLG4, DMBT1, DNAAF1, DNAH8, DNAJA1, DNAJA2, DNAJA4, DNAJB1, DNAJB2, DNAJB3, DNAJB6, DNAJC3, DNAJC5, DNM3, DNPH1, DOCK1, DOCK5, DOCK8, DOCK9, DPEP1, DPM3, DPP3, DPYSL2, DPYSL3, DPYSL4, DRG1, DSC1, DSC3, DSG1, DSP, DST, DSTN, DTNB, DUSP23, DUSP3, DYNC1H1
11. DYNC1I2, DYNLRB2, EBP, ECE1, ECH1, ECHDC1, ECPAS, EDF1, EEF1A1, EEF1D, EEF1G, EEF2, EFHD1, EFHD2, EFR3A, EHD1, EHD3, EHD4, EHHADH, EIF2B2, EIF2S1, EIF3A, EIF3C, EIF3F, EIF3G, EIF3I, EIF3L, EIF4A1, EIF4H, EIF5A, EIF6, ELANE, ELAPOR1, ELK3, ELL2, ELMOD2, ELOC, EML2, EML6, ENAH, ENG, ENO1, ENO3, ENOPH1, ENPP4, ENTPD3, EPB41L1, EPCAM, EPHA2, EPHA6
12. EPHA7, EPHB4, EPHX1, EPHX2, EPPK1, EPRS1, EPS8L1, EPS8L2, ERBB2, ERGIC1, ERLIN2, ERO1A, ERP29, ERP44, ESD, ESYT1, ESYT2, EVA1B, EVPL, EXOC4, EXOC5, EZR, F11R, F2, F3, FABP3, FABP4, FABP5, FABP7, FABP9, FAH, FAHD2A, FAM107B, FAM181A, FAM83F, FANCI, FARP1, FARP2, FAS, FASN, FAT2, FBLN5, FBP1, FBXL8, FBXW7, FCER1G, FCGBP, FCN3, FDCSP, FDFT1
13. FDPS, FERMT2, FGA, FGB, FGFBP1, FGFR1, FGFR4, FGG, FH, FHIT, FIS1, FKBP1A, FKBP2, FKBP4, FLG, FLG2, FLNA, FLNB, FLOT1, FLOT2, FMNL2, FN1, FNBP1L, FNTA, FOLH1, FOLR1, FRK, FRMD8, FSCN1, FTH1, FTL, FUCA1, FUT6, G6PD, GABARAPL2, GALE, GALK1, GALK2, GALM, GANAB, GAPDH, GAPDHS, GARS1, GART, GBA1, GBE1, GBP2, GCA, GCHFR, GCLC
14. GCLM, GCN1, GDI1, GDI2, GET3, GFI1, GFOD1, GFPT1, GFUS, GGACT, GGCT, GGH, GGT1, GGT5, GHDC, GIPC1, GJB1, GK3, GLB1L, GLG1, GLIPR2, GLO1, GLOD4, GLRX, GLRX3, GLUL, GMDS, GMFB, GMPPA, GMPPB, GNA11, GNA13, GNA14, GNA15, GNAI1, GNAI2, GNAI3, GNAQ, GNAS, GNB1, GNB2, GNB4, GNG12, GNG5, GNPDA1, GNPNAT1, GOLGA3, GOLGA6C, GOLGA7, GOLGB1
15. GOLIM4, GOLM2, GOLPH3L, GOT1, GPAT4, GPD1, GPD1L, GPI, GPM6B, GPNMB, GPRC5B, GPRC5C, GPT, GPX1, GPX3, GPX4, GPX7, GRAP2, GRB2, GREM2, GRHPR, GSDMA, GSN, GSS, GSTK1, GSTM2, GSTM3, GSTO1, GSTP1, GSTT2, GSTZ1, GUK1, GUSB, H1-2, H1-5, H2AC12, H2BC12, H3-5, H4C4, HAGH, HAPLN1, HAPLN3, HARS1, HARS2, HAS1, HBA2, HBB, HEBP1, HEBP2, HELZ
16. HEPH, HERC3, HERC4, HES4, HHIPL2, HIBADH, HIBCH, HINT1, HINT3, HLA-A, HLA-B, HLA-C, HLA-DMB, HLA-DRA, HLA-DRB1, HLA-DRB3, HLA-DRB4, HLA-DRB5, HLA-G, HLA-H, HLF, HNMT, HNRNPH3, HOMER2, HP, HPCAL1, HPR, HPRT1, HRG, HRNR, HSD17B12, HSD17B4, HSP90AA1, HSP90AB1, HSP90B1, HSPA1A, HSPA1B, HSPA1L, HSPA4, HSPA5, HSPA8, HSPA9, HSPB1, HSPBP1, HSPD1, HSPH1, HTATIP2, HTN1, HUNK, HVCN1
17. HYCC1, HYOU1, IARS1, ICAM1, ICE2, ID2B, IDH1, IDH2, IDI1, IFITM1, IFT27, IFT46, IGF2R, IGFBP3, IGHA1, IGHA2, IGHG1, IGHG2, IGHM, IGKC, IGLC1, IGLC2, IGLC3, IGLL1, IGLL5, IGSF3, IGSF8, IL19, IL36G, IL6ST, ILK, IMPA1, IMPDH2, INSR, IPO4, IPO5, IQGAP1, IQGAP2, IRAG2, IRGQ, ISG20, ISOC1, IST1, ITCH, ITGA1, ITGA2, ITGA3, ITGA6, ITGAM, ITGAV
18. ITGAX, ITGB1, ITGB1BP1, ITGB2, ITGB4, ITM2B, ITPRIPL2, IVL, JCHAIN, JMJD1C, JMJD7, JOSD2, JUP, KARS1, KATNIP, KCNK6, KCNN4, KCTD14, KCTD3, KDM8, KEAP1, KIAA0319L, KIDINS220, KIF13B, KIF5B, KIT, KLK1, KNG1, KPLCE, KPNA4, KPNB1, KPRP, KRAS, KRT1, KRT10, KRT12, KRT13, KRT14, KRT15, KRT16, KRT17, KRT18, KRT19, KRT2, KRT23, KRT25, KRT27, KRT3, KRT31, KRT32
19. KRT33B, KRT34, KRT36, KRT37, KRT4, KRT5, KRT6A, KRT6B, KRT7, KRT71, KRT72, KRT76, KRT77, KRT78, KRT79, KRT8, KRT80, KRT84, KRT85, KRT86, KRT9, KSR2, KTN1, KYAT3, LACRT, LALBA, LAMA5, LAMB1, LAMC1, LAMP1, LAMP2, LAMTOR1, LANCL1, LAP3, LAPTM4A, LARGE2, LASP1, LBP, LCN1, LCN2, LCP1, LDHA, LDHB, LEFTY2, LGALS3, LGALS3BP, LGALS7B, LGALS8, LGALS9, LGALS9B
20. LGALSL, LGMN, LHFPL2, LHPP, LIMA1, LIN7C, LITAF, LLGL2, LMAN1, LMLN, LMNA, LNPEP, LPCAT3, LPL, LPO, LRATD2, LRBA, LRP2, LRRC1, LRRC17, LRRC26, LRRC47, LRRC57, LSM3, LSR, LSS, LTA4H, LTBP1, LTBP4, LTF, LY6D, LYN, LYPLA1, LYPLA2, LYPLAL1, LYZ, LZIC, MACO1, MAGI1, MAL2, MAN1A2, MAN2B1, MAN2B2, MAP2K1, MAPK1, MAPK13, MARCKS, MARCKSL1, MARK2, MAT2A
21. MAT2B, MATN2, MATN3, MCAM, MDH1, MDK, MDN1, MDP1, ME1, MED17, MED30, MELTF, MFGE8, MFSD1, MFSD6, MGAT1, MGP, MGRN1, MGST1, MGST2, MICALL1, MICALL2, MIEN1, MIF, MINDY1, MINK1, MLEC, MMP9, MOB1B, MOGS, MOXD1, MPHOSPH6, MPHOSPH9, MPO, MPP1, MPRIP, MPST, MPZL1, MPZL2, MRAS, MRC1, MROH1, MRTFB, MSH2, MSN, MSRA, MT-CO2, MTAP, MTHFD1, MTM1
22. MTMR1, MTOR, MTPN, MUC1, MUC15, MUC16, MUC20, MUC4, MUC5AC, MUC5B, MVB12A, MVD, MVK, MVP, MYADM, MYCBP, MYDGF, MYH9, MYL12A, MYL6, MYLK4, MYO1C, MYO1D, MYO1E, MYO5C, MYO6, MYOF, MYOM1, NAAA, NACA, NAGK, NAGLU, NAMPT, NANS, NAPA, NAPG, NAPRT, NARS1, NAXD, NAXE, NBEAL2, NCCRP1, NCKAP1, NCSTN, NDRG1, NDRG2, NDUFV2, NEBL, NECAP2, NECTIN2
23. NECTIN4, NEDD4L, NENF, NF2, NHERF1, NHERF2, NHLRC2, NHSL2, NHSL3, NIBAN1, NIBAN2, NID1, NIT1, NIT2, NKIRAS2, NLRC4, NME1, NME2, NME3, NOMO3, NOSTRIN, NPC1, NPEPL1, NPEPPS, NPNT, NPTN, NQO2, NR2C2AP, NRAS, NRDC, NSDHL, NSF, NSFL1C, NUBP1, NUCB1, NUCB2, NUDT16, NUDT5, NUP210L, NUTF2, OCLN, OFD1, OGFRL1, OLA1, OLAH, OLFM4, OPLAH, ORAI1, OSTF1, OTC
24. OTUB1, OXNAD1, OXSR1, OXTR, P4HB, PA2G4, PABPC1, PACSIN2, PACSIN3, PADI2, PAFAH1B1, PAFAH1B2, PAFAH1B3, PAK4, PALS1, PALS2, PARD3B, PARK7, PARP4, PARVA, PATJ, PBDC1, PCBD1, PCBP1, PCBP2, PCDHB7, PCMT1, PCOLCE2, PCSK6, PCYOX1, PCYT2, PDCD10, PDCD4, PDCD6, PDCD6IP, PDE12, PDF, PDHB, PDIA3, PDIA4, PDIA6, PDLIM5, PDXK, PDZD2, PDZK1IP1, PEA15, PEBP1, PEF1, PEPD, PFAS
25. PFDN2, PFDN5, PFKL, PFKM, PFN1, PGAM1, PGD, PGK1, PGLS, PGM1, PGM2, PGM3, PGP, PGRMC1, PHB1, PHB2, PHGDH, PHYHD1, PI4KA, PICALM, PIGR, PIN4, PIP, PIP4K2C, PIR, PITHD1, PITPNA, PITPNB, PIWIL2, PKM, PKP1, PKP2, PKP3, PKP4, PLA2G3, PLCB3, PLCD1, PLCG2, PLD1, PLD5, PLEC, PLEKHB2, PLG, PLIN2, PLIN3, PLOD1, PLP2, PLPBP, PLPP2, PLS1
26. PLSCR1, PLSCR4, PLTP, PLXNA1, PLXNA4, PLXNB1, PLXNB2, PMM2, PMVK, PNP, PNPO, PODXL, POF1B, POLD1, POLR2H, POR, POTEE, PPA1, PPA2, PPCS, PPIA, PPIB, PPIC, PPIL1, PPL, PPM1A, PPM1F, PPP1CA, PPP1CB, PPP1CC, PPP1R12C, PPP1R7, PPP2CB, PPP2R1A, PPP2R2A, PPP3CA, PPP4R4, PPP5C, PRADC1, PRAF2, PRDX1, PRDX2, PRDX3, PRDX4, PRDX5, PRDX6, PREP, PRKAA1, PRKAB1, PRKACA
27. PRKAG1, PRKAR1A, PRKAR2A, PRKAR2B, PRKCI, PRKCSH, PRKCZ, PRNP, PROM1, PROM2, PROS1, PRPF18, PRPS2, PRPSAP1, PRRC1, PRSS8, PSAT1, PSCA, PSEN1, PSMA1, PSMA2, PSMA3, PSMA4, PSMA5, PSMA6, PSMA7, PSMB1, PSMB10, PSMB2, PSMB3, PSMB4, PSMB5, PSMB6, PSMB7, PSMB8, PSMB9, PSMC5, PSMD1, PSMD10, PSMD13, PSMD14, PSMD2, PSMD5, PSME1, PSME2, PSPC1, PTER, PTGFRN, PTGR1, PTGR2
28. PTGS2, PTHLH, PTP4A1, PTP4A2, PTPA, PTPN11, PTPN23, PTPRA, PTPRC, PTPRD, PTPRF, PTPRJ, PTS, PUS7, PXDN, PYCARD, PYCR3, PYGB, QDPR, QPRT, QSOX1, RAB10, RAB11A, RAB11B, RAB11FIP5, RAB13, RAB14, RAB15, RAB17, RAB18, RAB1A, RAB1B, RAB21, RAB22A, RAB24, RAB25, RAB27A, RAB27B, RAB29, RAB2A, RAB31, RAB35, RAB3A, RAB3D, RAB4A, RAB4B, RAB5A, RAB5B, RAB5C, RAB6A
29. RAB6B, RAB7A, RAB7B, RAB8A, RAB8B, RAB9A, RABGGTA, RABGGTB, RABIF, RAC1, RAC2, RAC3, RACK1, RAD23A, RAD23B, RADIL, RAI14, RALA, RALB, RALGAPA2, RAN, RAP1A, RAP1B, RAP2A, RAP2B, RAP2C, RAPGEF2, RARS1, RASAL1, RASSF2, RASSF6, RBBP9, RBP1, RDH11, RDH14, RDX, REEP5, REEP6, RELCH, RETN, RHBDF1, RHEB, RHOA, RHOB, RHOBTB3, RHOC, RHOD, RHOG, RHOT2, RNASE4
30. RNF128, RNH1, RNPEP, ROR1, ROR2, RP2, RPE, RPL11, RPL12, RPL14, RPL15, RPL18, RPL22, RPL23, RPL23A, RPL24, RPL27, RPL30, RPL31, RPL6, RPL7, RPL7A, RPLP0, RPLP1, RPLP2, RPN1, RPN2, RPS10, RPS11, RPS12, RPS13, RPS14, RPS15, RPS15A, RPS16, RPS17, RPS18, RPS19, RPS2, RPS20, RPS25, RPS28, RPS3, RPS3A, RPS4X, RPS4Y1, RPS5, RPS6, RPS6KA3, RPS9
31. RPSA, RRAS, RRAS2, RRBP1, RSPH10B, RSPH10B2, RSU1, RTN3, RTN4, RUVBL1, S100A1, S100A10, S100A11, S100A13, S100A14, S100A16, S100A4, S100A6, S100A7, S100A8, S100A9, S100P, S1PR2, SACM1L, SAR1A, SAR1B, SARG, SARS1, SBDS, SBF1, SBSN, SCAMP1, SCAMP2, SCAMP3, SCARB1, SCARB2, SCFD1, SCGB2A2, SCN9A, SCP2, SCPEP1, SCRIB, SDC2, SDC4, SDCBP, SDCBP2, SDSL, SEC11A, SEC13, SEC22B
32. SEC23B, SEC24C, SEC24D, SEC61A1, SEC61B, SELENBP1, SELENOF, SELENOP, SEMG1, SENP8, SEPTIN11, SEPTIN2, SERINC1, SERINC3, SERINC5, SERPINA1, SERPINA3, SERPINA5, SERPINB1, SERPINB12, SERPINB13, SERPINB3, SERPINB6, SERPINC1, SERPINE2, SFN, SH2D4A, SH3BGRL, SH3BGRL3, SH3BP4, SH3GL1, SH3GL3, SHANK2, SHMT1, SHPK, SHROOM3, SHTN1, SIL1, SIRPA, SIRPB1, SIRT2, SKIC3, SKIC8, SKP1, SLC11A2, SLC12A2, SLC12A7, SLC13A2, SLC15A2, SLC16A1
33. SLC17A5, SLC1A1, SLC1A2, SLC1A3, SLC1A4, SLC1A5, SLC25A3, SLC25A5, SLC26A9, SLC28A3, SLC29A1, SLC2A1, SLC2A9, SLC34A2, SLC35B2, SLC39A6, SLC39A8, SLC3A2, SLC41A1, SLC44A1, SLC44A2, SLC46A1, SLC46A3, SLC52A2, SLC5A1, SLC5A5, SLC5A6, SLC6A14, SLC7A1, SLC7A2, SLC9A1, SLCO4C1, SLK, SLMAP, SLPI, SMOC1, SMPDL3B, SMR3B, SNAP23, SNAP29, SNAPIN, SND1, SNF8, SNTB1, SNX1, SNX12, SNX18, SNX3, SNX33, SNX9
34. SOD1, SOD2, SORBS2, SOSTDC1, SPART, SPAST, SPCS3, SPINT1, SPINT2, SPIRE2, SPMAP2L, SPNS1, SPNS2, SPP1, SPPL2A, SPR, SPRR1A, SPRR1B, SPRR2E, SPRR3, SPTAN1, SPTBN1, SPTBN2, SQSTM1, SRGAP1, SRI, SRM, SRPX, SSH3, SSR1, SSR3, SSR4, ST13, ST14, STAM, STAM2, STAMBP, STAMBPL1, STARD10, STARD7, STAT3, STAT5B, STAU1, STC1, STEAP3, STEAP4, STIP1, STK24, STK25, STK26
35. STK3, STOM, STOML3, STRAP, STT3A, STUB1, STX12, STX19, STX3, STX4, STX6, STX7, STXBP1, STXBP2, STXBP3, SULF2, SULT1A1, SULT1C2, SUMF2, SUMO2, SUPT6H, SURF4, SVIP, SVOPL, SWAP70, SYCP1, SYK, SYNE1, SYNGR2, SYPL1, SYTL1, TACSTD2, TAGLN, TAGLN2, TALDO1, TAOK1, TAOK3, TARS1, TAX1BP1, TBC1D10A, TBC1D10B, TBC1D24, TBC1D8B, TBCA, TC2N, TCIRG1, TCP1, TECR, TF, TFG
36. TFRC, TGFB2, TGFBR2, TGFBR3, TGM1, TGM3, TGOLN2, THBS1, THEM6, THTPA, TIMP1, TIMP3, TIMP4, TJP1, TJP2, TJP3, TKFC, TKT, TLL2, TLN1, TLN2, TLR2, TM4SF1, TM7SF2, TM9SF1, TM9SF2, TM9SF4, TMBIM1, TMC4, TMC5, TMED10, TMED2, TMED3, TMED5, TMED9, TMEM109, TMEM120A, TMEM167A, TMEM171, TMEM192, TMEM200C, TMEM263, TMEM30B, TMEM33, TMEM63A, TMEM92, TMOD2, TMOD3, TMPRSS2, TMSB10
37. TMSB4X, TMT1A, TNC, TNFRSF11B, TNFSF10, TNFSF13, TNKS1BP1, TOLLIP, TOM1, TOM1L1, TOM1L2, TOR1B, TOR2A, TP53I3, TPBG, TPD52, TPD52L1, TPD52L2, TPI1, TPM1, TPM3, TPM4, TPRN, TPT1, TRAP1, TRAPPC3, TRAPPC4, TRAPPC5, TRIM25, TRIM47, TRIOBP, TRMT11, TSG101, TSKU, TSN, TSNAX, TSPAN14, TSPAN15, TSPAN3, TSPAN4, TSPAN6, TSPAN9, TSTD1, TTC39B, TTC39C, TTC7A, TTC7B, TTF1, TTLL12, TTR
38. TTYH3, TUBA1C, TUBB, TUBB4B, TUBB6, TUBB8, TWF1, TWF2, TXN, TXNDC17, TXNDC5, TXNL1, TXNRD1, TYK2, TYMP, UAP1L1, UBA1, UBA5, UBA7, UBB, UBC, UBE2D3, UBE2G2, UBE2K, UBE2L3, UBE2L6, UBE2M, UBE2N, UBE2V1, UBE2V2, UBL3, UBR4, UBTD1, UBXN1, UBXN6, UCHL3, UEVLD, UFC1, UGGT1, UGP2, UNC13C, UROD, USO1, USP14, USP17L3, USP24, USP46, USP5, USP9X, UTP20
39. VAMP3, VAMP8, VAPA, VAPB, VARS1, VASP, VAT1, VCAN, VCL, VCP, VDAC1, VIM, VPS13C, VPS25, VPS26A, VPS26B, VPS28, VPS29, VPS35, VPS36, VPS37B, VPS37C, VPS4A, VPS4B, VPS51, VTA1, VTCN1, VTN, VWA2, VWA5A, WARS1, WASF1, WASF2, WASHC4, WBP2, WDR1, WDR20, WDR37, WDR41, WDR48, WDR72, WDR91, WIPF2, XDH, XPNPEP1, XPNPEP3, XPOT, XYLB, YARS1, YES1
40. YIPF3, YKT6, YWHAB, YWHAE, YWHAG, YWHAH, YWHAQ, YWHAZ, ZBTB11, ZC3H11A, ZC3HAV1, ZDHHC20, ZDHHC5, ZDHHC9, ZG16B, ZNF608, ZNRF2, ZSWIM9